Curated chemical-gene interactions, Comparative Toxicogenomics Database
Organism: Cavia

Interactions in context:
- the compound inhibits the reaction [Capsaicin results in increased expression of FOS protein] (PMID 8719796)
- the compound inhibits the reaction [Valproic Acid inhibits the reaction [Capsaicin results in increased expression of FOS protein]] (PMID 8719796)

Compound: Bicuculline (MeSH D001640)
